TRPC2 (Homo sapiens): relations recorded in Comparative Toxicogenomics Database

TRPC2 is affected by cisplatin [PMID 21791302]; panobinostat [PMID 21791302]; valproic acid [PMID 29154799].